Curated chemical-gene interactions, Comparative Toxicogenomics Database
Organism: organism not stated

Interactions in context:
- the compound affects the reaction [CYP3A4 protein results in increased metabolism of Triazolam] (PMID 10997940)
- the compound affects the reaction [CYP3A4 protein results in increased oxidation of pyrene] (PMID 10997940)
- the compound inhibits the reaction [HGF protein binds to MET protein] (PMID 15161915)
- the compound promotes the reaction [[ICAM1 protein binds to ICAM1 protein] which binds to ITGB2 protein] (PMID 18317931)

Compound: Magnesium Chloride (MeSH D015636)
